TGFB/SMAD signaling pathway
Targeting SMAD-Dependent Signaling: Considerations in Epithelial and Mesenchymal Solid Tumors. Farhana Runa, et al. Pharmaceuticals (Basel). 2024 Mar;17(3). PMC10975212, F1

The TGF-β/SMAD signaling pathway. (A) Ligand binding: A heteromeric complex is formed with an interaction of type II, type I receptors, and TGF-β ligands. (B) Activation of receptor: Ligand binding stimulates the type II receptor to phosphorylate and activate the type I receptor. (C) Activation of R-SMADs: Once the type I receptor is activated, it initiates phosphorylation and activation of the receptor-activated SMADs (R-SMADs, SMAD2, and SMAD3 for TGF-β signal). (D) Inhibition of R-SMAD activation: Inhibitory SMADs, SMAD7, and SMAD6 compete with R-SMADs to intervene with the type I receptor. As a result, R-SMAD activation and transmission of the SMAD signaling is prevented. (E) The complex of R-SMADs and CO-SMAD formation: Activated R-SMADs dissociate from type I receptors to form a complex with the common mediator, CO-SMAD, SMAD4. (F) The complex of R-SMAD and SMAD4 can translocate from cytoplasm to nucleus and bind to transcription factors, resulting in the transcription of target genes. Here, SMAD1, SMAD5, and SMAD8 are shown for BMP signal. Adapted from Molecular Biology of Human Cancers (Springer 2005) [28]

Candidate Homo sapiens genes, from OCR of the figure and alias matching: SMAD2, SMAD3, SMAD7, SMAD4, SMAD1, SMAD5, SMAD6
